Curated chemical-gene interactions, Comparative Toxicogenomics Database
Organism: Xenopus laevis

Interactions in context:
- the compound inhibits the reaction [[6-fluorotestosterone co-treated with Norgestrel] binds to and results in increased activity of AR.L protein] (PMID 33049310)
- the compound binds to and results in increased activity of ESR1.L protein (PMID 33049310)
- the compound binds to and results in increased activity of ESR2.L protein (PMID 33049310)

Compound: Dichlorodiphenyldichloroethane (MeSH D003632)
